Candidate Homo sapiens genes, from OCR of the figure and alias matching: PLXNA1, MAPK1, MAPK3, BAX, MAPK10, MAPK14, MAPK8, BCL2, MAPK13, MAPK12, MAPK9, MAPK11

Caption: Molecular mechanism of miR-134 involvement in ESCC tumorigenesis. miR-134 targets PLXNA1 to block the MAPK signalling pathway, thus inhibiting ESCC cell proliferation and LNM while promoting tumour cell apoptosis.
Paper: MicroRNA-134 prevents the progression of esophageal squamous cell carcinoma via the PLXNA1-mediated MAPK signalling pathway. Wei-Wei Wang, et al. EBioMedicine. 2019 Aug;46:66-78. PMC6711887, F10
Pathway figure: Molecular mechanism of miR-134 involvement in ESCC tumorigenesis
